ykkC-yxkD - Cyanobacteria
Cyanobacteria, RegPrecise 3

Biological process: Multidrug resistance
Regulator family: RF00442
Regulator type: RNA regulatory element
Genomes: Synechocystis sp. PCC 6803 (6 genes); Synechococcus sp. WH 8102 (7 genes); Gloeobacter violaceus PCC 7421 (3 genes); Cyanothece sp. PCC 7425 (8 genes); Microcystis aeruginosa NIES-843 (5 genes)

Regulated gene orthologs, most conserved first:
- uctB (Urea carboxylase-related ABC transporter, periplasmic substrate-binding protein): 4 of 5 genomes (sll1080, SYNW1415, Cyan7425_3256, MAE_18880)
- speB (Agmatine ureohydrolase (EC 3.5.3.11)): 3 of 5 genomes (sll1077, SYNW1412, MAE_18840)
- hypA ([NiFe] hydrogenase nickel incorporation protein HypA): 3 of 5 genomes (sll1078, SYNW1413, MAE_18860)
- hypB ([NiFe] hydrogenase nickel incorporation-associated protein HypB): 3 of 5 genomes (sll1079, SYNW1414, MAE_18870)
- uctP (Urea carboxylase-related ABC transporter, permease protein): 3 of 5 genomes (sll1081, SYNW1416, Cyan7425_3255)
- uctA (Urea carboxylase-related ABC transporter, ATPase protein): 3 of 5 genomes (sll1082, SYNW1417, Cyan7425_3254)
- amt1 (Urea carboxylase-related aminomethyltransferase (EC 2.1.2.10)): 2 of 5 genomes (gll0960, Cyan7425_2306)
- amt2 (Urea carboxylase-related aminomethyltransferase (EC 2.1.2.10)): 2 of 5 genomes (gll0959, Cyan7425_2305)
- ucaA (Urea carboxylase (EC 6.3.4.6)): 2 of 5 genomes (gll0958, Cyan7425_2304)
- SYNW1418 (Putative Rieske [2Fe-2S] family protein): 1 of 5 genomes (SYNW1418)
- birA (Biotin-protein ligase (EC 6.3.4.15)): 1 of 5 genomes (Cyan7425_3253)
- ucaB (Allophanate hydrolase (EC 3.5.1.54)): 1 of 5 genomes (Cyan7425_3252)
